MNXR204599: reaction in the MetaNetX namespace

Reaction: PMF [side 1] + digoxin [side 1] = PMF [side 2] + digoxin [side 2]
Mass and charge balanced. Transport between compartments.

The same reaction in each source database:
- VMH DIGOXINt2r: h [extracellular] + Digoxin [extracellular] => h [cytosol] + Digoxin [cytosol]
